Caption: The main fixation pathway is the reductive citric acid (rTCA) cycle, from which most anabolic pathways are initiated. Reductive folate chemistry is a secondary fixation pathway from which an additional small set of anabolic pathways is initiated (R = aminobenzoate-derived side chain). Whether formate attachment occurs at the or position of THF remains to be elucidated (see text). Relative to the reconstructed root of carbon-fixation, in which the rTCA cycle and Wood-Ljungdahl pathway are fully integrated , this hybrid strategy employed by A. aeolicus lacks only the grey-dashed reaction (acetyl-CoA synthesis). Molecules highlighted in blue represent the “pillars of anabolism”, TCA intermediates from which the vast majority of anabolic pathways have been initiated throughout evolution . Highlighted in green is succinyl-CoA, which forms a precursor to pyrroles through a later derived pathway in some organisms (but not A. aeolicus). Highlighted in red are reaction sequences involving the same local functional group transformation that in A. aeolicus are catalyzed by closely related enzymes in both halves of the rTCA cycle. Green dashed arrows highlight alternate pathway sequences catalyzed by a single enzyme in other clades.
Paper: Metabolic Evolution of a Deep-Branching Hyperthermophilic Chemoautotrophic Bacterium. Rogier Braakman, et al. PLoS One. 2014;9(2):e87950. PMC3917532, Figure 2
Pathway figure: Metabolic Evolution of a Deep-Branching Hyperthermophilic Chemoautotrophic Bacterium
